Organism: Schizosaccharomyces pombe
Source: Gene Ontology annotations (PomBase)

Targets (5):
- htb1 (SPCC622.09), histone H2B Htb1: target of histone deacetylase activity, experiment, during or as part of positive regulation of mitotic recombination-dependent replication fork processing, PMID 31262821
- hht1 (SPAC1834.04), histone H3 h3.1: target of histone H3K14 deacetylase activity, hydrolytic mechanism, mutant phenotype, PMID 11884604; target of histone H3K9 deacetylase activity, hydrolytic mechanism, mutant phenotype, PMID 11884604; target of histone H4K16 deacetylase activity, hydrolytic mechanism, mutant phenotype, PMID 11884604
- hht3 (SPBC1105.11c), histone H3 h3.3: target of histone H3K14 deacetylase activity, hydrolytic mechanism, mutant phenotype, PMID 11884604; target of histone H3K9 deacetylase activity, hydrolytic mechanism, mutant phenotype, PMID 11884604; target of histone H4K16 deacetylase activity, hydrolytic mechanism, mutant phenotype, PMID 11884604
- hht2 (SPBC8D2.04), histone H3 h3.2: target of histone H3K14 deacetylase activity, hydrolytic mechanism, mutant phenotype, PMID 11884604; target of histone H3K9 deacetylase activity, hydrolytic mechanism, mutant phenotype, PMID 11884604; target of histone H4K16 deacetylase activity, hydrolytic mechanism, mutant phenotype, PMID 11884604
- psm3 (SPAC10F6.09c), cohesin subunit Psm3: target of protein lysine deacetylase activity, mutant phenotype, PMID 21979813

Protein: clr6
Regulator gene: SPBC36.05c, class 1 histone deacetylase Clr6
